Possible Homo sapiens genes, matched automatically to the figure's text: GRIN2D, GRIN2C, PRKACA, PRKCD, PRKCH, PRKCA, GRIN1, GRIN2B, DAND5, PRKACB, PRKD3, KRIT1, GRIN3A, ARHGEF12, PPP3CC, GRIN3B, PRKACG, PPP3CA, PRKCB, PPP3CB, GRIN2A, PRKAR2B, PRKAR1A, PRKAR1B, PRKCE, PPP3R1, PRKCG, PRKCI, PRKCQ, PRKAR2A, DLG4, PPP3R2, PRKCZ

Caption: Nitric oxide signaling pathway extracted from BioCarta database [].
Paper: Clinical Application of Development of Nonantibiotic Macrolides That Correct Inflammation-Driven Immune Dysfunction in Inflammatory Skin Diseases. Carmen Rodriguez-Cerdeira, et al. Mediators Inflamm. 2012;2012:563709. PMC3507315, F6
Pathway figure: Nitric oxide signaling pathway extracted from BioCarta database []
